Trigger enzymes that control gene expression by protein-protein interaction with transcription factors

Organism: Bacillus subtilis 168
Source: SubtiWiki functional category

Genes and their functions:
- cysK (BSU_00730): biosynthesis of cysteine, control of cymR activity
   product: cysteine synthase
   EC: 2.5.1.47
   reaction: O(3)-acetyl-L-serine + H2S => L-cysteine + acetate (according to UniProt)
   cofactors: PLP (according to Swiss-Prot)
   localization: cytoplasm (according to UniProt)
- glnA (BSU_17460): glutamine biosynthesis, control of tnrA and glnR activity
   product: glutamine synthetase, trigger enzyme
   EC: 6.3.1.2
   reaction: ATP + L-glutamate + NH4+ => ADP + H+ + L-glutamine + phosphate (according to UniProt)
   cofactors: Mg2+
   effectors: feedback inhibition by glutamine, glutamine binds the entrance site for glutamate; activity is inhibited upon interaction with tnrA [PMID 23535029]
   kinetics: K(M) for: Glu: 27 mM, ATP: 2.4 mM, ammonium: 0.18 mM; v(max): 3.7 mol/min/mg
   modification: phosphorylated on ser/ thr/ tyr [PMID 16493705]; in vitro phosphorylated by prkC on Thr-26, Thr-147, Ser-207, and Thr-286 [PMID 20389117]
   localization: cytoplasm (according to Swiss-Prot)
- gudB (BSU_22960): glutamate utilization, control of gltC activity
   product: glutamate dehydrogenase, trigger enzyme
   EC: 1.4.1.2
   reaction: H2O + L-glutamate + NAD+ => 2-oxoglutarate + H+ + NADH + NH4+ (according to UniProt)
   cofactors: NAD+/NADH + H+
   effectors: gudB activity is inhibited by binding of gltA-gltB at low glutamate concentrations to prevent a futile cycle of glutamate synthesis and degradation [PMID 34931064]
   modification: phosphorylated on Arg-56, Arg-83, and Arg-421 and/or Arg-423 [PMID 22517742]
- rocG (BSU_37790): arginine utilization, controls the activity of gltC
   product: glutamate dehydrogenase
   EC: 1.4.1.2
   reaction: H2O + L-glutamate + NAD+ => 2-oxoglutarate + H+ + NADH + NH4+ (according to UniProt); controls the activity of the gltC transcription activator [PMID 17608797]
   cofactors: NAD+/NADH + H+
   kinetics: KM [glutamate] = 2.9 mM, KM [ammonium] = 18 mM [PMID 20630473]

Parent categories: Information processing > Regulation of gene expression > Trigger enzyme
